Ortholog: enterobactin synthetase component D / holo-[acyl-carrier protein] synthase
KEGG ortholog K02362
Symbol: entD, pptT
EC: 6.3.2.14, 2.7.8.7

## Reactions catalysed
* CoA + Apo-[acyl-carrier protein] <=> Adenosine 3',5'-bisphosphate + Acyl-carrier protein (R01625)
* 6 ATP + 3 2,3-Dihydroxybenzoate + 3 L-Serine <=> Enterochelin + 6 AMP + 6 Diphosphate (R07644)

## Pathways
* Mycolic acid biosynthesis (map00074)
* Pantothenate and CoA biosynthesis (map00770)
* Biosynthesis of siderophore group nonribosomal peptides (map01053)
* Metabolic pathways (map01100)
* Biosynthesis of secondary metabolites (map01110)

## Functional classification
* KEGG Orthology (KO) > Brite Hierarchies > Protein families: metabolism > Polyketide biosynthesis proteins
* Enzymes > 2. Transferases > 2.7  Transferring phosphorus-containing groups > 2.7.8  Transferases for other substituted phosphate groups > 2.7.8.7  holo-[acyl-carrier-protein] synthase
* Enzymes > 6. Ligases > 6.3  Forming carbon-nitrogen bonds > 6.3.2  Acid-D-amino-acid ligases (peptide synthases) > 6.3.2.14  enterobactin synthase
* Polyketide biosynthesis proteins > Nonribosomal peptide synthetase (NRPS) > Iterative NRPS > Enterobactin synthetase

## Genes in model organisms
* Escherichia coli K-12 MG1655: entD
* Mycobacterium tuberculosis H37Rv: pptT
* Pseudomonas aeruginosa PAO1: pcpS

## Cross-references
* COG: COG2977
* GO: 0009366 0008897

## References
* Armstrong SK et al. The Escherichia coli enterobactin biosynthesis gene, entD: nucleotide sequence and membrane localization of its protein product. Mol Microbiol 3:757-66 (1989) PMID:2526281
* Gehring AM et al. Enterobactin biosynthesis in Escherichia coli: isochorismate lyase (EntB) is a bifunctional enzyme that is phosphopantetheinylated by EntD and then acylated by EntE using ATP and 2,3-dihydroxybenzoate. Biochemistry 36:8495-503 (1997) PMID:9214294
* Chalut C et al. The nonredundant roles of two 4'-phosphopantetheinyl transferases in vital processes of Mycobacteria. Proc Natl Acad Sci U S A 103:8511-6 (2006) doi:10.1073/pnas.0511129103
* Zimhony O et al. AcpM, the meromycolate extension acyl carrier protein of Mycobacterium tuberculosis, is activated by the 4'-phosphopantetheinyl transferase PptT, a  potential target of the multistep mycolic acid biosynthesis. Biochemistry 54:2360-71 (2015) doi:10.1021/bi501444e
